McbR regulon
Corynebacterium diphtheriae NCTC 13129, RegPrecise 3

Biological process: Methionine biosynthesis
Effector: S-adenosylmethionine; S-adenosylhomocysteine
Regulator family: TetR
Regulator locus tag: DIP2274
Regulog: McbR - Corynebacteriaceae
Regulator type: Transcription factor
Regulation mode: repressor
Size: 13 genes in 9 operons
Method: comparative genomics reconstruction; positions are relative to the first gene's start codon

Regulated operons:
Operon metH
  Site: CATACTAAGCTGTCTA at -17 (score 4.5)
  metH (DIP1259): 5-methyltetrahydrofolate-homocysteine methyltransferase (EC 2.1.1.13)
Operon cysR
  Sites: CGTACCGATCGGTCTA at -126 (score 4.6); TAGACAAGCTGGTCTA at -37 (score 4.4)
  cysR (DIP0123): Sulphur metabolism transcriptional regulator CysR, ROK family
Operon cysK-cysE
  Sites: TAGACCGATCGGTACG at -152 (score 4.5); AAGACAATTCTGTCTA at -130 (score 4.6)
  cysK (DIP1890): Cysteine synthase (EC 2.5.1.47)
  cysE (DIP1891): Serine acetyltransferase (EC 2.3.1.30)
Operon metX
  Site: TAGACAGAGCTGTCCA at -60 (score 5.2)
  metX (DIP0623): Homoserine O-acetyltransferase (EC 2.3.1.31)
Operon metY
  Sites: CGCACCACTTTGTCTA at -138 (score 4.1); TAGACCGATCGGTTTC at -82 (score 4.6)
  metY (DIP0630): O-acetylhomoserine sulfhydrylase (EC 2.5.1.49) / O-succinylhomoserine sulfhydrylase (EC 2.5.1.48)
Operon metQ-metN-metI
  Site: TAGACCGAGCTGTACA at -76 (score 4.7)
  metQ (DIP0610): Methionine ABC transporter substrate-binding protein
  metN (DIP0609): Methionine ABC transporter ATP-binding protein
  metI (DIP0608): Methionine ABC transporter permease protein
Operon mcbR
  Site: TAGACTGATCTGTTCA at -74 (score 4.7)
  mcbR (DIP2274): Methionine biosynthesis transcriptional regulator McbR, TetR family
Operon metQ
  Site: TAGACAAAGCTGTACA at -166 (score 4.7)
  metQ (DIP0611): Methionine ABC transporter substrate-binding protein
Operon metK-priA
  Site: TAGACAGCTTGGTCTA at -116 (score 5.5)
  metK (DIP1325): S-adenosylmethionine synthetase (EC 2.5.1.6)
  priA (DIP1324): Helicase PriA essential for oriC/DnaA-independent DNA replication
